Prolactin signaling pathway
Identifying a causal link between prolactin signaling pathways and COVID-19 vaccine-induced menstrual changes. Rima Hajjo, et al. NPJ Vaccines. 2023;8:129. PMC10474200, F5

a Prolactin signaling pathway map. A node (or object) on the map could be a gene, protein or chemical compound. Query genes from experimental data which intersect with pathway protein or chemical compound. Query genes from experimental data which intersect with pathway objects are denoted by thermometers. Thermometer 1 represents causal transcription factors. Thermometer 2 represents DEGs in response to treatment with vaccine, applying thresholds of log2FC ≥ 2.00 or ≤ −2.00, and FDR ≤ 0.05. b Biological processes involved in prolactin signaling pathway. The % refers to the percentage of network objects in the pathway map. The p-value is the process prediction p-value.

Possible Homo sapiens genes, matched automatically to the figure's text: TEC, NEK3, RAC1, RHOA, RHO, NMI, SOCS1, JAK2, STAT1, EBP, CSH1, SHE, CAT, GRB2, HRAS, MAP2K2
